# C1c-C1c:*-*:C1a+C4a+C6a-C1a+C4a+C6a
KEGG reaction class RC03331 (atom-type changes at the reaction centre, the different atoms and the matched atoms)

## Substrate-product pairs
(S)-Methylmalonate semialdehyde / (R)-Methylmalonate semialdehyde

## Reactions
(S)-Methylmalonate semialdehyde <=> (R)-Methylmalonate semialdehyde (R11028)
